Compound: cis-4-(7-Hydroxtpyren-8-yl)-2-oxobut-3-enoate
KEGG compound C18271

[Properties]
* Formula: C20H12O4
* Exact mass: 316.0736
* Mol weight: 316.31

[Reactions]
* Benzo[a]pyrene-cis-7,8-dihydrodiol + Oxygen <=> cis-4-(7-Hydroxtpyren-8-yl)-2-oxobut-3-enoate (R09182)
* cis-4-(7-Hydroxtpyren-8-yl)-2-oxobut-3-enoate <=> 7,8-Dihydropyrene-8-carboxylate (R09202)

[Pathways]
* Polycyclic aromatic hydrocarbon degradation (map00624)
* Microbial metabolism in diverse environments (map01120)

[Cross-references]
* PubChem: 103061453
* ChEBI: 81622
